A drug

[Efficacy]
Active immunization (smallpox)

This drug is Freeze-dried smallpox vaccine (JP18).
KEGG drug D06510

[Classification]
Anatomical Therapeutic Chemical (ATC) classification > J ANTIINFECTIVES FOR SYSTEMIC USE > J07 VACCINES > J07B VIRAL VACCINES > J07BX Other viral vaccines > J07BX01 Smallpox and mpox vaccines
Drugs listed in the Japanese Pharmacopoeia > Chemicals

[Comment]
ATC code: J07BX01

[Cross-references]
PubChem: 47208166
